Automatic matches of the figure's words to Homo sapiens gene names (unchecked): IFNG, HIF1A, NFKB1, TLR4, PIK3CA, PIK3CB, PIK3CD, PIK3CG, PIK3R3, PIK3R4, PIK3R5, PIK3R6, PIK3R1, PIK3R2, AKT1, AKT2, AKT3, IGF1, VEGFA, VEGFB, VEGFC, VEGFD, PGF

Caption: Immune cell metabolism and hypoxia drive cancer progression. During obesity, adipocytes and resident immune cells in the obesogenic microenvironment become deprived of oxygen (hypoxic), as do macrophages, T-cells, and tumor cells in the tumor microenvironment, leading to hypoxia-driven metabolic reprogramming. For tumor cells, these metabolic changes contribute to tumor progression. Under hypoxic conditions in the AT, IFN-γ activates the PI3K/AKT/NF-κB signaling pathway to induce expression of hypoxia inducible factor 1α (HIF-1α), which promotes metabolic reprogramming in M1 macrophages and activated T cells. This process contributes to T-cell exhaustion and inflammation, thereby affecting immune cell function. In tumor cells, HIF-1α secreted by these immune cells activates PI3K/AKT pathways to increase HIF-1α levels and triggers expression of angiogenic genes like VEGF. HIF-1α also recruits growth factors (e.g., IGF2) to tumor cells, increasing their proliferation. HIF-1 is also associated with decreased adiponectin and elevated leptin expression
Paper: Obesity–cancer axis crosstalk: Molecular insights and therapeutic approaches. Ahmed Rakib, et al. Acta Pharm Sin B. 2025 Jun;15(6). PMC12254798, F2
Pathway figure: Immune cell metabolism and hypoxia drive cancer progression
